Reaction: H(+) + acetate + phosphate = acetyl phosphate + H2O
Mass and charge balanced.
Compounds:
- H(+) (MNXM1; mnx:PROTON), H, charge 1, SMILES [H+]
- acetate (MNXM26; chebi:30089), C2H3O2, charge -1, SMILES CC(=O)[O-]
- phosphate (MNXM9; chebi:43474), HO4P, charge -2, SMILES [H]OP(=O)([O-])[O-]
- acetyl phosphate (MNXM280; chebi:22191), C2H3O5P, charge -2, SMILES CC(=O)OP(=O)([O-])[O-]
- H2O (WATER; mnx:WATER), H2O, charge 0, SMILES [H]O[H]

The same reaction in each source database:
- BiGG: Acetate + H+ + Phosphate = Acetyl phosphate + H2O H2O
- BiGG: Acetate + 2 H+ + Phosphate = Acetyl phosphate + H2O H2O
- KEGG: Acetyl phosphate + H2O <=> Acetate + Orthophosphate
- SABIO-RK: H2O + Acetyl phosphate = Phosphate + Acetate
- ModelSEED: H2O + Acetylphosphate = Phosphate + Acetate + H+
- VMH: Water + Acetyl phosphate => h + hydrogenphosphate + Acetate

Names: Acylphosphatase (2); Acylphosphatase; acetyl phosphate phosphohydrolase; Acetyl phosphate phosphohydrolase; R00317; acylphosphatase (2); rxn568_m; R_APhi; acylphosphatase
EC numbers: 3.6.1.7 (acylphosphatase)
Source identifiers: BiGG ACYP_2, BiGG ACYP_3, BiGG APhi, KEGG R00317, SABIO-RK 535, ModelSEED rxn00227, ModelSEED rxn32635, ModelSEED rxn34196, VMH ACYP_2
MetaNetX MNXR95427
